Activation of AhR pathway by mycotoxins (Myctx)
Involvement of Ahr Pathway in Toxicity of Aflatoxins and Other Mycotoxins. Francisco Arenas-Huertero, et al. Front Microbiol. 2019;10:2347. PMC6798329, F6

Activation of AhR pathway by mycotoxins (Myctx). (A) The AhR is a protein that interacts with hsp90, AIP, and p23 proteins in cytoplasm. (B) Under activation by Myctx, the transcription of phase I and phase II genes is started in order to metabolize and detoxify. It is not proved if the Myctx are ligands/agonists of AhR, which is indicated by a question mark (?). (C) This activation can also start transcription of several genes such as those involved in cell differentiation, adhesion, proliferation and immune response, but in the case of Myctx these have to be proved if it is performed as ligands/agonists (?).

Text mining of the figure suggests these Homo sapiens genes: AHR, AIP, ARNT, CYP1A1
Text mining of the figure suggests these Mus musculus genes: Ahr, Aip, Arnt, Cyp1a1
